Putative cardiolipin synthase ybhO (ybhO, b0789, UniProt P0AA84); also called CL synthase (part 1 of 2)

Organism: Escherichia coli K-12 MG1655
EC: 2.7.8.-
Location: Cell membrane; Peripheral membrane protein (Probable)
General function: Involved in catalytic activity
Specific function: Catalyzes, in vitro, the phosphatidyl group transfer from one phosphatidylglycerol molecule to another to form cardiolipin (CL) (diphosphatidylglycerol) and glycerol. Can also catalyze phosphatidyl group transfer to water to form phosphatidate. Catalyzes little, if any, cardiolipin synthesis in vivo, even when the expression level is very high

Pathways
phospholipid biosynthesis (CL(10:0(3-OH)/10:0/10:0(3-OH)/10:0)) (PW001899); phospholipid biosynthesis (CL(10:0(3-OH)/12:0(3-OH)/10:0(3-OH)/12:0(3-OH))) (PW001900); phospholipid biosynthesis (CL(10:0(3-OH)/12:0/10:0(3-OH)/12:0)) (PW001901); phospholipid biosynthesis (CL(10:0(3-OH)/15:0cyclo/10:0(3-OH)/15:0cyclo)) (PW001902); phospholipid biosynthesis (CL(10:0(3-OH)/16:0/10:0(3-OH)/16:0)) (PW001904); phospholipid biosynthesis (CL(10:0(3-OH)/16:1(9Z)/10:0(3-OH)/16:1(9Z))) (PW001903); phospholipid biosynthesis (CL(10:0(3-OH)/17:0cycw7c/10:0(3-OH)/17:0cycw7c)) (PW001906); phospholipid biosynthesis (CL(10:0(3-OH)/19:0cycv8c/10:0(3-OH)/19:0cycv8c)) (PW001908); phospholipid biosynthesis (CL(10:0(3-OH)/19:iso/10:0(3-OH)/19:iso)) (PW001909); phospholipid biosynthesis (CL(10:0/10:0(3-OH)/10:0/10:0(3-OH))) (PW001910); phospholipid biosynthesis (CL(10:0/12:0(3-OH)/10:0/12:0(3-OH))) (PW001911); phospholipid biosynthesis (CL(12:0(3-OH)/10:0(3-OH)/12:0(3-OH)/10:0(3-OH))) (PW001913); phospholipid biosynthesis (CL(12:0(3-OH)/10:0/12:0(3-OH)/10:0)) (PW001914); phospholipid biosynthesis (CL(12:0(3-OH)/14:0(3-OH)/12:0(3-OH)/14:0(3-OH))) (PW001918); phospholipid biosynthesis (CL(12:0(3-OH)/14:0/12:0(3-OH)/14:0)) (PW001919); phospholipid biosynthesis (CL(12:0(3-OH)/15:0/12:0(3-OH)/15:0)) (PW001920); phospholipid biosynthesis (CL(12:0(3-OH)/15:0cyclo/12:0(3-OH)/15:0cyclo)) (PW001921); phospholipid biosynthesis (CL(12:0(3-OH)/17:0cycw7c/12:0(3-OH)/17:0cycw7c)) (PW001922); phospholipid biosynthesis (CL(12:0(3-OH)/18:1(9Z)/12:0(3-OH)/18:1(9Z))) (PW001924); phospholipid biosynthesis (CL(12:0(3-OH)/19:0cycv8c/12:0(3-OH)/19:0cycv8c)) (PW001925); phospholipid biosynthesis (CL(12:0(3-OH)/19:iso/12:0(3-OH)/19:iso)) (PW001926); phospholipid biosynthesis (CL(12:0/10:0(3-OH)/12:0/10:0(3-OH))) (PW001928); phospholipid biosynthesis (CL(12:0/12:0/12:0/12:0)) (PW001930); phospholipid biosynthesis (CL(12:0/14:0(3-OH)/12:0/14:0(3-OH))) (PW001931); phospholipid biosynthesis (CL(12:0/19:iso/12:0/19:iso)) (PW001933); phospholipid biosynthesis (CL(14:0(3-OH)/12:0(3-OH)/14:0(3-OH)/12:0(3-OH))) (PW001934); phospholipid biosynthesis (CL(14:0(3-OH)/12:0/14:0(3-OH)/12:0)) (PW001935); phospholipid biosynthesis (CL(14:0(3-OH)/16:1(9Z)/14:0(3-OH)/16:1(9Z))) (PW001939); phospholipid biosynthesis (CL(14:0(3-OH)/17:0cycw7c/14:0(3-OH)/17:0cycw7c)) (PW001941); phospholipid biosynthesis (CL(14:0/12:0(3-OH)/14:0/12:0(3-OH))) (PW001943); phospholipid biosynthesis (CL(14:0/15:0cyclo/17:0cycw7c/14:0) (PW001030); phospholipid biosynthesis (CL(15:0/10:0(3-OH)/15:0/10:0(3-OH))) (PW001945); phospholipid biosynthesis (CL(15:0/12:0(3-OH)/15:0/12:0(3-OH))) (PW001946); phospholipid biosynthesis (CL(15:0cyclo/10:0(3-OH)/15:0cyclo/10:0(3-OH))) (PW001948); phospholipid biosynthesis (CL(15:0cyclo/15:0cyclo/18:1(9Z)/16:0)) 1442599180 (PW002016); phospholipid biosynthesis (CL(16:0/10:0(3-OH)/16:0/10:0(3-OH))) (PW001949); phospholipid biosynthesis (CL(16:0/14:0(3-OH)/16:0/14:0(3-OH))) (PW001951); phospholipid biosynthesis (CL(16:0/16:0/16:0/16:0)) (PW002010); phospholipid biosynthesis (CL(16:1(9Z)/14:0(3-OH)/16:1(9Z)/14:0(3-OH))) (PW001958); phospholipid biosynthesis (CL(16:1(9Z)/19:0cycv8c/16:1(9Z)/19:0cycv8c)) (PW002017); phospholipid biosynthesis (CL(17:0cycw7c/10:0(3-OH)/17:0cycw7c/10:0(3-OH))) (PW001967); phospholipid biosynthesis (CL(17:0cycw7c/12:0(3-OH)/17:0cycw7c/12:0(3-OH))) (PW001970); phospholipid biosynthesis (CL(17:0cycw7c/19:iso/17:0cycw7c/19:iso)) (PW001973); phospholipid biosynthesis (CL(18:1(11Z)/19:0/18:1(11Z)/19:0)) (PW001980); phospholipid biosynthesis (CL(18:1(9Z)/12:0(3-OH)/18:1(9Z)/12:0(3-OH))) (PW001982); phospholipid biosynthesis (CL(18:1(9Z)/15:0cyclo/14:0/15:0cyclo) 5) (PW001717); phospholipid biosynthesis (CL(18:1(9Z)/15:0cyclo/18:1(9Z)/15:0cyclo)) (PW001531); phospholipid biosynthesis (CL(18:1(9Z)/16:0/18:1(9Z)/16:0)) (PW001588); phospholipid biosynthesis (CL(18:1(9Z)/16:1(9Z)/18:1(9Z)/16:1(9Z))) (PW001621); phospholipid biosynthesis (CL(18:1(9Z)/18:1(9Z)/18:1(9Z)/19:0cycv8c)) (PW001026); phospholipid biosynthesis (CL(18:1(9Z)/18:1(9Z)/18:1(9Z)/19:0cycv8c)) 1440195714 (PW001034); phospholipid biosynthesis (CL(18:1(9Z)/18:1(9Z)/18:1(9Z)/19:0cycv8c)) 2 (PW001186); phospholipid biosynthesis (CL(18:1/18:1/18:1/18:1)) (PW001027); phospholipid biosynthesis (CL(19:0/16:1(9Z)/19:0/16:1(9Z))) (PW001985); phospholipid biosynthesis (CL(19:0/18:1(11Z)/19:0/18:1(11Z))) (PW001987); phospholipid biosynthesis (CL(19:0cycv8c/10:0(3-OH)/19:0cycv8c/10:0(3-OH))) (PW001991); phospholipid biosynthesis (CL(19:0cycv8c/12:0(3-OH)/19:0cycv8c/12:0(3-OH))) (PW001993); phospholipid biosynthesis (CL(19:1(9Z)/16:1(9Z)/19:1(9Z)/16:1(9Z))) (PW001995); phospholipid biosynthesis (CL(19:iso/10:0(3-OH)/19:iso/10:0(3-OH))) (PW001997); phospholipid biosynthesis (CL(19:iso/10:0/19:iso/10:0)) (PW001998); phospholipid biosynthesis (CL(19:iso/12:0(3-OH)/19:iso/12:0(3-OH))) (PW002000); phospholipid biosynthesis (CL(19:iso/12:0/19:iso/12:0)) (PW002001); phospholipid biosynthesis (CL(19:iso/14:0(3-OH)/19:iso/14:0(3-OH))) (PW002004); phospholipid biosynthesis (CL(19:iso/14:0/19:iso/14:0)) (PW002006); phospholipid biosynthesis (CL(19:iso/17:0cycw7c/19:0/19:0)) (PW002007); phospholipid biosynthesis (CL(19:iso/19:iso/19:iso/19:iso)) (PW002009); phospholipid biosynthesis CL(14:0/16:0/14:0/14:0) (PW001031); phospholipid biosynthesis CL(14:0/16:0/14:0/18:1(9Z)) (PW001033); phospholipid biosynthesis CL(14:0/16:0/14:0/19:0cycv8c) (PW001035); phospholipid biosynthesis CL(14:0/16:0/16:1(9Z)/14:0) (PW001036); phospholipid biosynthesis CL(14:0/16:0/18:1(9Z)/14:0) (PW001037); phospholipid biosynthesis CL(14:0/16:0/19:0cycv8c/14:0) (PW001038); phospholipid biosynthesis CL(14:0/16:1(9Z)/14:0/16:1(9Z)) (PW001039); phospholipid biosynthesis CL(14:0/16:1(9Z)/14:0/18:1(9Z)) (PW001040); phospholipid biosynthesis CL(14:0/16:1(9Z)/14:0/19:0cycv8c) (PW001041); phospholipid biosynthesis CL(14:0/16:1(9Z)/18:1(9Z)/14:0) (PW001042); phospholipid biosynthesis CL(14:0/16:1(9Z)/19:0cycv8c/14:0) (PW001043); phospholipid biosynthesis CL(14:0/18:1(9Z)/14:0/14:0) (PW001044); phospholipid biosynthesis CL(14:0/18:1(9Z)/14:0/18:1(9Z)) (PW001046); phospholipid biosynthesis CL(14:0/18:1(9Z)/14:0/19:0cycv8c) (PW001047); phospholipid biosynthesis CL(14:0/18:1(9Z)/17:0cycw7c/14:0) (PW001048); phospholipid biosynthesis CL(14:0/18:1(9Z)/19:0cycv8c/14:0) (PW001049); phospholipid biosynthesis CL(14:0/19:0cycv8c/14:0/17:0cycw7c) (PW001050); phospholipid biosynthesis CL(14:0/19:0cycv8c/14:0/19:0cycv8c) (PW001051); phospholipid biosynthesis CL(14:0/19:0cycv8c/17:0cycw7c/14:0) (PW001052); phospholipid biosynthesis CL(15:0cyclo/14:0/14:0/17:0cycw7c) (PW001053); phospholipid biosynthesis CL(15:0cyclo/14:0/16:1(9Z)/16:1(9Z)) (PW001054); phospholipid biosynthesis CL(15:0cyclo/14:0/19:0cycv8c/19:0cycv8c) (PW001058); phospholipid biosynthesis CL(15:0cyclo/15:0cyclo/16:0/16:1(9Z)) (PW001063); phospholipid biosynthesis CL(15:0cyclo/15:0cyclo/16:1(9Z)/16:1(9Z)) (PW001068); phospholipid biosynthesis CL(15:0cyclo/16:0/16:1(9Z)/16:1(9Z)) (PW001108); phospholipid biosynthesis CL(15:0cyclo/16:1(9Z)/14:0/16:1(9Z)) (PW001118); phospholipid biosynthesis CL(15:0cyclo/16:1(9Z)/15:0cyclo/16:1(9Z)) (PW001120); phospholipid biosynthesis CL(15:0cyclo/16:1(9Z)/16:1(9Z)/14:0) (PW001126); phospholipid biosynthesis CL(15:0cyclo/16:1(9Z)/16:1(9Z)/15:0cyclo) (PW001127); phospholipid biosynthesis CL(15:0cyclo/16:1(9Z)/16:1(9Z)/16:0) (PW001128); phospholipid biosynthesis CL(15:0cyclo/16:1(9Z)/16:1(9Z)/16:1(9Z)) (PW001129); phospholipid biosynthesis CL(15:0cyclo/16:1(9Z)/16:1(9Z)/18:1(9Z)) (PW001131); phospholipid biosynthesis CL(15:0cyclo/16:1(9Z)/16:1(9Z)/19:0cycv8c) (PW001132); phospholipid biosynthesis CL(15:0cyclo/16:1(9Z)/18:1(9Z)/16:1(9Z)) (PW001137); phospholipid biosynthesis CL(15:0cyclo/16:1(9Z)/19:0cycv8c/16:1(9Z)) (PW001140); phospholipid biosynthesis CL(15:0cyclo/17:0cycw7c/14:0/14:0) (PW001142); phospholipid biosynthesis CL(15:0cyclo/18:1(9Z)/16:1(9Z)/16:1(9Z)) (PW001167); phospholipid biosynthesis CL(15:0cyclo/18:1(9Z)/18:1(9Z)/19:0cycv8c) (PW001178); phospholipid biosynthesis CL(15:0cyclo/18:1(9Z)/19:0cycv8c/18:1(9Z)) (PW001180); phospholipid biosynthesis CL(15:0cyclo/19:0cycv8c/14:0/19:0cycv8c) (PW001183); phospholipid biosynthesis CL(15:0cyclo/19:0cycv8c/16:1(9Z)/16:1(9Z)) (PW001191); phospholipid biosynthesis CL(15:0cyclo/19:0cycv8c/18:1(9Z)/18:1(9Z)) (PW001196); phospholipid biosynthesis CL(16:0/14:0/14:0/14:0) (PW001204); phospholipid biosynthesis CL(16:0/14:0/14:0/16:0) (PW001205); phospholipid biosynthesis CL(16:0/14:0/14:0/16:1(9Z)) (PW001206); phospholipid biosynthesis CL(16:0/14:0/14:0/18:1(9Z)) (PW001207); phospholipid biosynthesis CL(16:0/14:0/14:0/19:0cycv8c) (PW001208); phospholipid biosynthesis CL(16:0/14:0/16:0/14:0) (PW001209); phospholipid biosynthesis CL(16:0/14:0/16:1(9Z)/14:0) (PW001213); phospholipid biosynthesis CL(16:0/14:0/19:0cycv8c/14:0) (PW001218); phospholipid biosynthesis CL(16:0/15:0cyclo/16:1(9Z)/16:1(9Z)) (PW001235); phospholipid biosynthesis CL(16:0/16:1(9Z)/16:1(9Z)/18:1(9Z)) (PW001313); phospholipid biosynthesis CL(16:0/16:1(9Z)/18:1(9Z)/16:1(9Z)) (PW001329); phospholipid biosynthesis CL(16:0/16:1(9Z)/19:0cycv8c/16:1(9Z)) (PW001336); phospholipid biosynthesis CL(16:0/18:1(9Z)/16:1(9Z)/16:1(9Z)) (PW001362); phospholipid biosynthesis CL(16:0/19:0cycv8c/14:0/14:0) (PW001382); phospholipid biosynthesis CL(16:0/19:0cycv8c/16:1(9Z)/16:1(9Z)) (PW001393); phospholipid biosynthesis CL(16:1(9Z)/14:0/14:0/16:1(9Z)) (PW001416); phospholipid biosynthesis CL(16:1(9Z)/14:0/14:0/18:1(9Z)) (PW001417); phospholipid biosynthesis CL(16:1(9Z)/14:0/14:0/19:0cycv8c) (PW001418); phospholipid biosynthesis CL(16:1(9Z)/14:0/16:1(9Z)/14:0) (PW001419); phospholipid biosynthesis CL(16:1(9Z)/14:0/18:1(9Z)/14:0) (PW001425); phospholipid biosynthesis CL(16:1(9Z)/14:0/19:0cycv8c/14:0) (PW001429); phospholipid biosynthesis CL(16:1(9Z)/15:0cyclo/14:0/16:1(9Z)) (PW001437); phospholipid biosynthesis CL(16:1(9Z)/15:0cyclo/16:0/16:1(9Z)) (PW001449); phospholipid biosynthesis CL(16:1(9Z)/15:0cyclo/16:1(9Z)/14:0) (PW001450); phospholipid biosynthesis CL(16:1(9Z)/15:0cyclo/16:1(9Z)/15:0cyclo) (PW001451); phospholipid biosynthesis CL(16:1(9Z)/15:0cyclo/16:1(9Z)/16:0) (PW001452); phospholipid biosynthesis CL(16:1(9Z)/15:0cyclo/16:1(9Z)/16:1(9Z)) (PW001453); phospholipid biosynthesis CL(16:1(9Z)/15:0cyclo/16:1(9Z)/18:1(9Z)) (PW001455); phospholipid biosynthesis CL(16:1(9Z)/15:0cyclo/16:1(9Z)/19:0cycv8c) (PW001456); phospholipid biosynthesis CL(16:1(9Z)/15:0cyclo/18:1(9Z)/16:1(9Z)) (PW001461); phospholipid biosynthesis CL(16:1(9Z)/15:0cyclo/19:0cycv8c/16:1(9Z)) (PW001468); phospholipid biosynthesis CL(16:1(9Z)/16:0/16:1(9Z)/18:1(9Z)) (PW001489); phospholipid biosynthesis CL(16:1(9Z)/16:0/16:1(9Z)/19:0cycv8c) (PW001490); phospholipid biosynthesis CL(16:1(9Z)/16:0/18:1(9Z)/16:1(9Z)) (PW001503); phospholipid biosynthesis CL(16:1(9Z)/16:0/19:0cycv8c/16:1(9Z)) (PW001508); phospholipid biosynthesis CL(16:1(9Z)/16:1(9Z)/14:0/14:0) (PW001510); phospholipid biosynthesis CL(16:1(9Z)/16:1(9Z)/14:0/15:0cyclo) (PW001511); phospholipid biosynthesis CL(16:1(9Z)/16:1(9Z)/14:0/18:1(9Z)) (PW001521); phospholipid biosynthesis CL(16:1(9Z)/16:1(9Z)/14:0/19:0cycv8c) (PW001522); phospholipid biosynthesis CL(16:1(9Z)/16:1(9Z)/16:1(9Z)/18:1(9Z)) (PW001525); phospholipid biosynthesis CL(16:1(9Z)/16:1(9Z)/16:1(9Z)/19:0cycv8c) (PW001526); phospholipid biosynthesis CL(16:1(9Z)/16:1(9Z)/18:1(9Z)/14:0) (PW001544); phospholipid biosynthesis CL(16:1(9Z)/16:1(9Z)/18:1(9Z)/15:0cyclo) (PW001545); phospholipid biosynthesis CL(16:1(9Z)/16:1(9Z)/18:1(9Z)/16:0) (PW001546); phospholipid biosynthesis CL(16:1(9Z)/16:1(9Z)/18:1(9Z)/16:1(9Z)) (PW001547); phospholipid biosynthesis CL(16:1(9Z)/16:1(9Z)/18:1(9Z)/18:1(9Z)) (PW001549); phospholipid biosynthesis CL(16:1(9Z)/16:1(9Z)/18:1(9Z)/19:0cycv8c) (PW001550); phospholipid biosynthesis CL(16:1(9Z)/16:1(9Z)/19:0cycv8c/14:0) (PW001551); phospholipid biosynthesis CL(16:1(9Z)/16:1(9Z)/19:0cycv8c/15:0cyclo) (PW001552); phospholipid biosynthesis CL(16:1(9Z)/16:1(9Z)/19:0cycv8c/16:0) (PW001553); phospholipid biosynthesis CL(16:1(9Z)/16:1(9Z)/19:0cycv8c/16:1(9Z)) (PW001554); phospholipid biosynthesis CL(16:1(9Z)/16:1(9Z)/19:0cycv8c/18:1(9Z)) (PW001556); phospholipid biosynthesis CL(16:1(9Z)/16:1(9Z)/19:0cycv8c/19:0cycv8c) (PW001557); phospholipid biosynthesis CL(16:1(9Z)/18:1(9Z)/14:0/14:0) (PW001571); phospholipid biosynthesis CL(16:1(9Z)/18:1(9Z)/14:0/16:1(9Z)) (PW001572); phospholipid biosynthesis CL(16:1(9Z)/18:1(9Z)/16:1(9Z)/14:0) (PW001574); phospholipid biosynthesis CL(16:1(9Z)/18:1(9Z)/16:1(9Z)/18:1(9Z)) (PW001576); phospholipid biosynthesis CL(16:1(9Z)/18:1(9Z)/16:1(9Z)/19:0cycv8c) (PW001589); phospholipid biosynthesis CL(16:1(9Z)/18:1(9Z)/18:1(9Z)/16:1(9Z)) (PW001602); phospholipid biosynthesis CL(16:1(9Z)/18:1(9Z)/19:0cycv8c/16:1(9Z)) (PW001606); phospholipid biosynthesis CL(16:1(9Z)/19:0cycv8c/14:0/14:0) (PW001615); phospholipid biosynthesis CL(16:1(9Z)/19:0cycv8c/14:0/16:1(9Z)) (PW001616); phospholipid biosynthesis CL(16:1(9Z)/19:0cycv8c/16:1(9Z)/14:0) (PW001624); phospholipid biosynthesis CL(16:1(9Z)/19:0cycv8c/16:1(9Z)/19:0cycv8c) (PW001626); phospholipid biosynthesis CL(16:1(9Z)/19:0cycv8c/19:0cycv8c/16:1(9Z)) (PW001641); phospholipid biosynthesis CL(17:0cycw7c/15:0cyclo/14:0/14:0) (PW001650); phospholipid biosynthesis I (18:0, 18:0) (PW001001); phospholipid biosynthesis I (CL(18:2(9Z,12Z)/18:2(9Z,12Z)/18:2(9Z,12Z)/18:2(9Z,12Z)) ) (PW001025); phospholipid biosynthesisCL(16:0/16:1(9Z)/16:1(9Z)/19:0cycv8c) (PW001314)

Reactions
Phosphatidylglycerol + CDP-diacylglycerol <=> Cardiolipin + Cytidine monophosphate
2 Phosphatidylglycerol <=> Cardiolipin + Glycerol
PS(14:0/18:1(11Z)) => Glycerol + a cardiolipin
PG(18:2(9Z,12Z)/18:2(9Z,12Z)) => CL(18:2(9Z,12Z)/18:2(9Z,12Z)/18:2(9Z,12Z)/18:2(9Z,12Z)) + Glycerol
PG(14:0/14:0) => Glycerol + cardiolipin (tetratetradecanoyl, n-C14:0)
2 PG(16:1(9Z)/16:1(9Z)) => Glycerol + cardiolipin (tetrahexadec-9-enoyl, n-C16:1)
PG(19:0cycv8c/19:iso) => Glycerol + CL(19:0cycv8c/19:0cycv8c/19:0cycv8c/19:0cycv8c)
2 PG(12:0/12:0) => Glycerol + cardiolipin (tetradodecanoyl, n-C12:0)
an L-1-phosphatidyl-glycerol <=> a cardiolipin + Glycerol

Metabolites
CL(10:0(3-OH)/10:0/10:0(3-OH)/10:0); CL(10:0(3-OH)/12:0(3-OH)/10:0(3-OH)/12:0(3-OH)); CL(10:0(3-OH)/12:0/10:0(3-OH)/12:0); CL(10:0(3-OH)/15:0cyclo/10:0(3-OH)/15:0cyclo); CL(10:0(3-OH)/16:0/10:0(3-OH)/16:0); CL(10:0(3-OH)/16:1(9Z)/10:0(3-OH)/16:1(9Z)); CL(10:0(3-OH)/17:0cycw7c/10:0(3-OH)/17:0cycw7c); CL(10:0(3-OH)/19:0cycv8c/10:0(3-OH)/19:0cycv8c); CL(10:0(3-OH)/19:iso/10:0(3-OH)/19:iso); CL(10:0/10:0(3-OH)/10:0/10:0(3-OH)); CL(10:0/12:0(3-OH)/10:0/12:0(3-OH)); CL(12:0(3-OH)/10:0(3-OH)/12:0(3-OH)/10:0(3-OH)); CL(12:0(3-OH)/10:0/12:0(3-OH)/10:0); CL(12:0(3-OH)/14:0(3-OH)/12:0(3-OH)/14:0(3-OH)); CL(12:0(3-OH)/14:0/12:0(3-OH)/14:0); CL(12:0(3-OH)/15:0/12:0(3-OH)/15:0); CL(12:0(3-OH)/15:0cyclo/12:0(3-OH)/15:0cyclo); CL(12:0(3-OH)/17:0cycw7c/12:0(3-OH)/17:0cycw7c); CL(12:0(3-OH)/18:1(9Z)/12:0(3-OH)/18:1(9Z)); CL(12:0(3-OH)/19:0cycv8c/12:0(3-OH)/19:0cycv8c); CL(12:0(3-OH)/19:iso/12:0(3-OH)/19:iso); CL(12:0/10:0(3-OH)/12:0/10:0(3-OH)); CL(12:0/14:0(3-OH)/12:0/14:0(3-OH)); CL(12:0/19:iso/12:0/19:iso); CL(14:0(3-OH)/12:0(3-OH)/14:0(3-OH)/12:0(3-OH)); CL(14:0(3-OH)/12:0/14:0(3-OH)/12:0); CL(14:0(3-OH)/16:1(9Z)/14:0(3-OH)/16:1(9Z)); CL(14:0(3-OH)/17:0cycw7c/14:0(3-OH)/17:0cycw7c); CL(14:0/12:0(3-OH)/14:0/12:0(3-OH)); CL(14:0/15:0cyclo/14:0/17:0cycw7c); CL(14:0/15:0cyclo/17:0cycw7c/14:0); CL(14:0/16:0/14:0/16:0); CL(14:0/16:0/14:0/16:1(9Z)); CL(14:0/16:0/14:0/18:1(9Z)); CL(14:0/16:0/14:0/19:0cycv8c); CL(14:0/16:0/16:1(9Z)/14:0); CL(14:0/16:0/18:1(9Z)/14:0); CL(14:0/16:0/19:0cycv8c/14:0); CL(14:0/16:1(9Z)/14:0/16:1(9Z)); CL(14:0/16:1(9Z)/14:0/18:1(9Z)); CL(14:0/16:1(9Z)/14:0/19:0cycv8c); CL(14:0/16:1(9Z)/18:1(9Z)/14:0); CL(14:0/16:1(9Z)/19:0cycv8c/14:0); CL(14:0/18:1(9Z)/14:0/14:0); CL(14:0/18:1(9Z)/14:0/17:0cycw7c); CL(14:0/18:1(9Z)/14:0/18:1(9Z)); CL(14:0/18:1(9Z)/14:0/19:0cycv8c); CL(14:0/18:1(9Z)/17:0cycw7c/14:0); CL(14:0/18:1(9Z)/19:0cycv8c/14:0); CL(14:0/19:0cycv8c/14:0/17:0cycw7c); CL(14:0/19:0cycv8c/14:0/19:0cycv8c); CL(14:0/19:0cycv8c/17:0cycw7c/14:0); CL(15:0/10:0(3-OH)/15:0/10:0(3-OH)); CL(15:0/12:0(3-OH)/15:0/12:0(3-OH)); CL(15:0cyclo/10:0(3-OH)/15:0cyclo/10:0(3-OH)); CL(15:0cyclo/14:0/14:0/17:0cycw7c); CL(15:0cyclo/14:0/16:1(9Z)/16:1(9Z)); CL(15:0cyclo/14:0/17:0cycw7c/14:0); CL(15:0cyclo/14:0/17:0cycw7c/17:0cycw7c); CL(15:0cyclo/14:0/18:1(9Z)/18:1(9Z)); CL(15:0cyclo/14:0/19:0cycv8c/19:0cycv8c); CL(15:0cyclo/15:0cyclo/14:0/16:0); CL(15:0cyclo/15:0cyclo/14:0/16:1(9Z)); CL(15:0cyclo/15:0cyclo/14:0/18:1(9Z)); CL(15:0cyclo/15:0cyclo/14:0/19:0cycv8c); CL(15:0cyclo/15:0cyclo/15:0cyclo/15:0cyclo); CL(15:0cyclo/15:0cyclo/15:0cyclo/18:1(9Z)); CL(15:0cyclo/15:0cyclo/15:0cyclo/19:0cycv8c); CL(15:0cyclo/15:0cyclo/16:0/14:0); CL(15:0cyclo/15:0cyclo/16:0/16:1(9Z)); CL(15:0cyclo/15:0cyclo/16:0/17:0cycw7c); CL(15:0cyclo/15:0cyclo/16:0/18:1(9Z)); CL(15:0cyclo/15:0cyclo/16:0/19:0cycv8c); CL(15:0cyclo/15:0cyclo/16:1(9Z)/14:0); CL(15:0cyclo/15:0cyclo/16:1(9Z)/16:0); CL(15:0cyclo/15:0cyclo/16:1(9Z)/16:1(9Z)); CL(15:0cyclo/15:0cyclo/16:1(9Z)/17:0cycw7c); CL(15:0cyclo/15:0cyclo/16:1(9Z)/18:1(9Z)); CL(15:0cyclo/15:0cyclo/16:1(9Z)/19:0cycv8c); CL(15:0cyclo/15:0cyclo/17:0cycw7c/16:0); CL(15:0cyclo/15:0cyclo/17:0cycw7c/16:1(9Z)); CL(15:0cyclo/15:0cyclo/17:0cycw7c/17:0cycw7c); CL(15:0cyclo/15:0cyclo/17:0cycw7c/18:1(9Z)); CL(15:0cyclo/15:0cyclo/17:0cycw7c/19:0cycv8c); CL(15:0cyclo/15:0cyclo/18:1(9Z)/14:0); CL(15:0cyclo/15:0cyclo/18:1(9Z)/15:0cyclo); CL(15:0cyclo/15:0cyclo/18:1(9Z)/16:0); CL(15:0cyclo/15:0cyclo/18:1(9Z)/16:1(9Z)); CL(15:0cyclo/15:0cyclo/18:1(9Z)/17:0cycw7c); CL(15:0cyclo/15:0cyclo/18:1(9Z)/18:1(9Z)); CL(15:0cyclo/15:0cyclo/18:1(9Z)/19:0cycv8c); CL(15:0cyclo/15:0cyclo/19:0cycv8c/14:0); CL(15:0cyclo/15:0cyclo/19:0cycv8c/15:0cyclo); CL(15:0cyclo/15:0cyclo/19:0cycv8c/16:0); CL(15:0cyclo/15:0cyclo/19:0cycv8c/16:1(9Z)); CL(15:0cyclo/15:0cyclo/19:0cycv8c/17:0cycw7c); CL(15:0cyclo/15:0cyclo/19:0cycv8c/18:1(9Z)); CL(15:0cyclo/15:0cyclo/19:0cycv8c/19:0cycv8c); CL(15:0cyclo/16:0/14:0/15:0cyclo); CL(15:0cyclo/16:0/15:0cyclo/14:0); CL(15:0cyclo/16:0/15:0cyclo/16:1(9Z)); CL(15:0cyclo/16:0/15:0cyclo/17:0cycw7c); CL(15:0cyclo/16:0/15:0cyclo/18:1(9Z)); CL(15:0cyclo/16:0/15:0cyclo/19:0cycv8c); CL(15:0cyclo/16:0/16:0/16:0); CL(15:0cyclo/16:0/16:0/16:1(9Z)); CL(15:0cyclo/16:0/16:0/17:0cycw7c); CL(15:0cyclo/16:0/16:0/18:1(9Z)); CL(15:0cyclo/16:0/16:0/19:0cycv8c); CL(15:0cyclo/16:0/16:1(9Z)/15:0cyclo); CL(15:0cyclo/16:0/16:1(9Z)/16:0); CL(15:0cyclo/16:0/16:1(9Z)/16:1(9Z)); CL(15:0cyclo/16:0/17:0cycw7c/15:0cyclo); CL(15:0cyclo/16:0/17:0cycw7c/16:0); CL(15:0cyclo/16:0/17:0cycw7c/17:0cycw7c); CL(15:0cyclo/16:0/18:1(9Z)/15:0cyclo); CL(15:0cyclo/16:0/18:1(9Z)/16:0); CL(15:0cyclo/16:0/18:1(9Z)/18:1(9Z)); CL(15:0cyclo/16:0/19:0cycv8c/15:0cyclo); CL(15:0cyclo/16:0/19:0cycv8c/16:0); CL(15:0cyclo/16:0/19:0cycv8c/19:0cycv8c); CL(15:0cyclo/16:1(9Z)/14:0/15:0cyclo); CL(15:0cyclo/16:1(9Z)/14:0/16:1(9Z)); CL(15:0cyclo/16:1(9Z)/15:0cyclo/14:0); CL(15:0cyclo/16:1(9Z)/15:0cyclo/16:1(9Z)); CL(15:0cyclo/16:1(9Z)/15:0cyclo/17:0cycw7c); CL(15:0cyclo/16:1(9Z)/15:0cyclo/18:1(9Z)); CL(15:0cyclo/16:1(9Z)/15:0cyclo/19:0cycv8c); CL(15:0cyclo/16:1(9Z)/16:0/16:0); CL(15:0cyclo/16:1(9Z)/16:0/16:1(9Z)); CL(15:0cyclo/16:1(9Z)/16:1(9Z)/14:0); CL(15:0cyclo/16:1(9Z)/16:1(9Z)/15:0cyclo); CL(15:0cyclo/16:1(9Z)/16:1(9Z)/16:0); CL(15:0cyclo/16:1(9Z)/16:1(9Z)/16:1(9Z)); CL(15:0cyclo/16:1(9Z)/16:1(9Z)/17:0cycw7c); CL(15:0cyclo/16:1(9Z)/16:1(9Z)/18:1(9Z)); CL(15:0cyclo/16:1(9Z)/16:1(9Z)/19:0cycv8c); CL(15:0cyclo/16:1(9Z)/17:0cycw7c/15:0cyclo); CL(15:0cyclo/16:1(9Z)/17:0cycw7c/16:1(9Z)); CL(15:0cyclo/16:1(9Z)/17:0cycw7c/17:0cycw7c); CL(15:0cyclo/16:1(9Z)/18:1(9Z)/15:0cyclo); CL(15:0cyclo/16:1(9Z)/18:1(9Z)/16:1(9Z)); CL(15:0cyclo/16:1(9Z)/18:1(9Z)/18:1(9Z)); CL(15:0cyclo/16:1(9Z)/19:0cycv8c/15:0cyclo); CL(15:0cyclo/16:1(9Z)/19:0cycv8c/16:1(9Z)); CL(15:0cyclo/16:1(9Z)/19:0cycv8c/19:0cycv8c); CL(15:0cyclo/17:0cycw7c/14:0/14:0); CL(15:0cyclo/17:0cycw7c/14:0/17:0cycw7c); CL(15:0cyclo/17:0cycw7c/15:0cyclo/17:0cycw7c); CL(15:0cyclo/17:0cycw7c/16:0/16:0); CL(15:0cyclo/17:0cycw7c/16:0/17:0cycw7c); CL(15:0cyclo/17:0cycw7c/16:1(9Z)/16:1(9Z)); CL(15:0cyclo/17:0cycw7c/16:1(9Z)/17:0cycw7c); CL(15:0cyclo/17:0cycw7c/17:0cycw7c/14:0); CL(15:0cyclo/17:0cycw7c/17:0cycw7c/15:0cyclo); CL(15:0cyclo/17:0cycw7c/17:0cycw7c/16:0); CL(15:0cyclo/17:0cycw7c/17:0cycw7c/16:1(9Z)); CL(15:0cyclo/17:0cycw7c/17:0cycw7c/17:0cycw7c); CL(15:0cyclo/17:0cycw7c/17:0cycw7c/18:1(9Z)); CL(15:0cyclo/17:0cycw7c/17:0cycw7c/19:0cycv8c); CL(15:0cyclo/17:0cycw7c/18:1(9Z)/17:0cycw7c); CL(15:0cyclo/17:0cycw7c/18:1(9Z)/18:1(9Z)); CL(15:0cyclo/17:0cycw7c/19:0cycv8c/17:0cycw7c); CL(15:0cyclo/18:1(9Z)/14:0/15:0cyclo); CL(15:0cyclo/18:1(9Z)/14:0/18:1(9Z)); CL(15:0cyclo/18:1(9Z)/15:0cyclo/14:0); CL(15:0cyclo/18:1(9Z)/15:0cyclo/17:0cycw7c); CL(15:0cyclo/18:1(9Z)/15:0cyclo/18:1(9Z)); CL(15:0cyclo/18:1(9Z)/15:0cyclo/19:0cycv8c); CL(15:0cyclo/18:1(9Z)/16:0/16:0); CL(15:0cyclo/18:1(9Z)/16:0/18:1(9Z)); CL(15:0cyclo/18:1(9Z)/16:1(9Z)/16:1(9Z)); CL(15:0cyclo/18:1(9Z)/16:1(9Z)/18:1(9Z)); CL(15:0cyclo/18:1(9Z)/17:0cycw7c/15:0cyclo); CL(15:0cyclo/18:1(9Z)/17:0cycw7c/17:0cycw7c); CL(15:0cyclo/18:1(9Z)/17:0cycw7c/18:1(9Z)); CL(15:0cyclo/18:1(9Z)/18:1(9Z)/14:0); CL(15:0cyclo/18:1(9Z)/18:1(9Z)/15:0cyclo); CL(15:0cyclo/18:1(9Z)/18:1(9Z)/16:0); CL(15:0cyclo/18:1(9Z)/18:1(9Z)/16:1(9Z)); CL(15:0cyclo/18:1(9Z)/18:1(9Z)/17:0cycw7c); CL(15:0cyclo/18:1(9Z)/18:1(9Z)/18:1(9Z)); CL(15:0cyclo/18:1(9Z)/18:1(9Z)/19:0cycv8c); CL(15:0cyclo/18:1(9Z)/19:0cycv8c/15:0cyclo); CL(15:0cyclo/18:1(9Z)/19:0cycv8c/18:1(9Z)); CL(15:0cyclo/18:1(9Z)/19:0cycv8c/19:0cycv8c); CL(15:0cyclo/19:0cycv8c/14:0/15:0cyclo); CL(15:0cyclo/19:0cycv8c/14:0/19:0cycv8c); CL(15:0cyclo/19:0cycv8c/15:0cyclo/14:0); CL(15:0cyclo/19:0cycv8c/15:0cyclo/17:0cycw7c); CL(15:0cyclo/19:0cycv8c/15:0cyclo/19:0cycv8c); CL(15:0cyclo/19:0cycv8c/16:0/16:0); CL(15:0cyclo/19:0cycv8c/16:0/19:0cycv8c); CL(15:0cyclo/19:0cycv8c/16:1(9Z)/16:1(9Z)); CL(15:0cyclo/19:0cycv8c/16:1(9Z)/19:0cycv8c); CL(15:0cyclo/19:0cycv8c/17:0cycw7c/15:0cyclo); CL(15:0cyclo/19:0cycv8c/17:0cycw7c/17:0cycw7c); CL(15:0cyclo/19:0cycv8c/18:1(9Z)/18:1(9Z)); CL(15:0cyclo/19:0cycv8c/18:1(9Z)/19:0cycv8c); CL(15:0cyclo/19:0cycv8c/19:0cycv8c/14:0); CL(15:0cyclo/19:0cycv8c/19:0cycv8c/15:0cyclo); CL(15:0cyclo/19:0cycv8c/19:0cycv8c/16:0); CL(15:0cyclo/19:0cycv8c/19:0cycv8c/16:1(9Z)); CL(15:0cyclo/19:0cycv8c/19:0cycv8c/18:1(9Z)); CL(15:0cyclo/19:0cycv8c/19:0cycv8c/19:0cycv8c); CL(16:0/10:0(3-OH)/16:0/10:0(3-OH)); CL(16:0/14:0(3-OH)/16:0/14:0(3-OH)); CL(16:0/14:0/14:0/16:0); CL(16:0/14:0/14:0/16:1(9Z)); CL(16:0/14:0/14:0/18:1(9Z)); CL(16:0/14:0/14:0/19:0cycv8c); CL(16:0/14:0/16:0/14:0); CL(16:0/14:0/16:1(9Z)/14:0); CL(16:0/14:0/16:1(9Z)/16:1(9Z)); CL(16:0/14:0/17:0cycw7c/17:0cycw7c); CL(16:0/14:0/18:1(9Z)/14:0); CL(16:0/14:0/18:1(9Z)/18:1(9Z)); CL(16:0/14:0/19:0cycv8c/14:0); CL(16:0/14:0/19:0cycv8c/19:0cycv8c); CL(16:0/15:0cyclo/14:0/15:0cyclo); CL(16:0/15:0cyclo/15:0cyclo/14:0); CL(16:0/15:0cyclo/15:0cyclo/16:1(9Z)); CL(16:0/15:0cyclo/15:0cyclo/17:0cycw7c); CL(16:0/15:0cyclo/15:0cyclo/18:1(9Z)); CL(16:0/15:0cyclo/15:0cyclo/19:0cycv8c); CL(16:0/15:0cyclo/16:0/16:0); CL(16:0/15:0cyclo/16:0/16:1(9Z)); CL(16:0/15:0cyclo/16:0/17:0cycw7c); CL(16:0/15:0cyclo/16:0/18:1(9Z)); CL(16:0/15:0cyclo/16:0/19:0cycv8c); CL(16:0/15:0cyclo/16:1(9Z)/15:0cyclo); CL(16:0/15:0cyclo/16:1(9Z)/16:0); CL(16:0/15:0cyclo/16:1(9Z)/16:1(9Z)); CL(16:0/15:0cyclo/17:0cycw7c/15:0cyclo); CL(16:0/15:0cyclo/17:0cycw7c/16:0); CL(16:0/15:0cyclo/17:0cycw7c/17:0cycw7c); CL(16:0/15:0cyclo/18:1(9Z)/15:0cyclo); CL(16:0/15:0cyclo/18:1(9Z)/16:0); CL(16:0/15:0cyclo/18:1(9Z)/18:1(9Z)); CL(16:0/15:0cyclo/19:0cycv8c/15:0cyclo)